MNXR205321: reaction in the MetaNetX namespace

Reaction: (25R)-cholest-5-ene-3beta,26-diol + NADP(+) + H2O = H(+) + cholesterol + O2 + NADPH
Mass and charge balanced.

The same reaction in each source database:
- VMH HMR_1785: O2 + h + Nicotinamide adenine dinucleotide phosphate - reduced + cholesterol => Water + Nicotinamide adenine dinucleotide phosphate + 26-hydroxycholesterol
- VMH HMR_1786: O2 + h + Nicotinamide adenine dinucleotide phosphate - reduced + cholesterol => Water + Nicotinamide adenine dinucleotide phosphate + 26-hydroxycholesterol
- VMH P45027A1m: O2 + h + Nicotinamide adenine dinucleotide phosphate - reduced + cholesterol => Water + Nicotinamide adenine dinucleotide phosphate + 26-hydroxycholesterol
